MNXR148150: L-2-Lysophosphatidylethanolamine aldehydohydrolase

Reaction: a 2-acyl-sn-glycero-3-phosphoethanolamine (MNXM101606) + H2O (WATER) = sn-glycero-3-phosphoethanolamine (MNXM734941) + Carboxylic acid (MNXM739620)
Not balanced or not checked.
EC numbers: 3.1.1.5 (lysophospholipase)

The same reaction in each source database:
- ModelSEED rxn02450 (L-2-Lysophosphatidylethanolamine aldehydohydrolase; R03417): H2O + L-1-Lysophosphatidylethanolamine = Carboxylic acid + H+ + Glycerophosphoethanolamine
